The putative TAC-induced pathway that culminates in left ventricular hypertrophy
The Ca2+-activated cation channel TRPM4 is a positive regulator of pressure overload-induced cardiac hypertrophy. Yang Guo, et al. eLife. 2021;10:e66582. PMC8245133, F6

A Ca2+-permeable MS channel (e.g. Piezo1, TRPV2, TRPV4) acts as the mechanotransducer providing local Ca2+ that in turn stimulates TRPM4. The Na+-permeable TRPM4 activity then could either stimulate voltage-gated Ca2+ channels through membrane depolarisation or induce reverse activity of the Na+/ Ca2+exchanger through local Na+ loading. Either of these outcomes would lead to a high-amplitude increase in local Ca2+. Calmodulin then responds to this high-amplitude Ca2+ stimulus through the lower affinity Ca2+ binding site at its N-lobe which subsequently activates CaMKIIδ and thus stimulates the CaMKII-HDAC4-MEF2 pathway as shown in . Calcineurin activation is inhibited by the activated CaMKIIδ and is activated preferentially by low-amplitude Ca2+signalling via Gq-coupled receptors and calmodulin (see Discussion). ECM: extracellular matrix, MS: mechanosensitive, Cav: voltage-gated Ca2+ channel, ΔVm: membrane depolarisation, CaM: calmodulin.

Candidate Homo sapiens genes, from OCR of the figure and alias matching: TRPM4, HLA-DRB1, TRPV2, PIEZO1, HDAC4, MEF2A, GATA4
